Organism: Homo sapiens
Source: UniProt tissue, tissue

Members (2):
PARP9, TNFRSF25

Category: Lymphocyte-rich tissues